Organism: Homo sapiens
Source: DisGeNet, disease

Members (4):
COL4A1, EMX2, SHH, SIX3

Category: Familial schizencephaly